RHEA:10864: 3-hydroxy-2-methylpyridine-5-carboxylate monooxygenase

Enzyme classification: EC 1.14.13.242, 3-hydroxy-2-methylpyridine-5-carboxylate monooxygenase
Equation: 3-hydroxy-2-methylpyridine-5-carboxylate + NADPH + O2 = 2-(acetamidomethylene)succinate + NADP(+)
Left side:
- 3-hydroxy-2-methylpyridine-5-carboxylate [5-hydroxy-6-methylpyridine-3-carboxylate]: CHEBI:57528; formula C7H6NO3, charge -1; SMILES Cc1ncc(C(=O)[O-])cc1O
- NADPH [NADPH(4−)]: CHEBI:57783; formula C21H26N7O17P3, charge -4; SMILES NC(=O)C1=CN([C@@H]2O[C@H](COP(=O)([O-])OP(=O)([O-])OC[C@H]3O[C@@H](n4cnc5c(N)ncnc54)[C@H](OP(=O)([O-])[O-])[C@@H]3O)[C@@H](O)[C@H]2O)C=CC1
- O2 [dioxygen]: CHEBI:15379; formula O2, charge 0; SMILES O=O
Right side:
- 2-(acetamidomethylene)succinate [2-(acetamidomethylidene)succinate(2−)]: CHEBI:57698; formula C7H7NO5, charge -2; SMILES CC(=O)N/C=C(/CC(=O)[O-])C(=O)[O-]
- NADP(+) [NADP(3−)]: CHEBI:58349; formula C21H25N7O17P3, charge -3; SMILES NC(=O)c1ccc[n+]([C@@H]2O[C@H](COP(=O)([O-])OP(=O)([O-])OC[C@H]3O[C@@H](n4cnc5c(N)ncnc54)[C@H](OP(=O)([O-])[O-])[C@@H]3O)[C@@H](O)[C@H]2O)c1
Reaction SMILES (left to right): CC1=C(O)C=C(C(=O)[O-])C=N1.NC(=O)C1=CN([C@@H]2O[C@H](COP(=O)([O-])OP(=O)([O-])OC[C@H]3O[C@@H](N4C=NC5=C4N=CN=C5N)[C@H](OP(=O)([O-])[O-])[C@@H]3O)[C@@H](O)[C@H]2O)C=CC1.O=O>>CC(=O)N/C=C(/CC(=O)[O-])C(=O)[O-].NC(=O)C1=CC=C[N+]([C@@H]2O[C@H](COP(=O)([O-])OP(=O)([O-])OC[C@H]3O[C@@H](N4C=NC5=C4N=CN=C5N)[C@H](OP(=O)([O-])[O-])[C@@H]3O)[C@@H](O)[C@H]2O)=C1
Status: approved, chemically balanced.
Gene Ontology function: GO:0047081 3-hydroxy-2-methylpyridine-5-carboxylate monooxygenase [NAD(P)H] activity
Cross-references: MetaCyc 1.14.12.4-RXN; KEGG R03386

Literature: PMID:4306031
